2-aminoethoxydiphenyl borate
organism not stated, Comparative Toxicogenomics Database, MeSH C109986

2-aminoethoxydiphenyl borate results in decreased activity of protein:
- TRPM2 (PMID 28322340)
- TRPM7 (PMID 23958495)

Interactions in context:
- 2-aminoethoxydiphenyl borate binds to and results in decreased activity of ITPR3 protein (PMID 15245872)
- 2-aminoethoxydiphenyl borate binds to and results in increased activity of TRPV1 protein (PMID 16617338)
- 2-aminoethoxydiphenyl borate binds to and results in increased activity of TRPV2 protein (PMID 16617338)
- 2-aminoethoxydiphenyl borate binds to and results in increased activity of TRPV3 protein (PMID 16617338)
